Candidate Homo sapiens genes, from OCR of the figure and alias matching: MMP13, TF, TLR3, IRF3

Caption: PAR1 and PAR2 modulate TLR3-dependent expression of IFN-β in CFs. CVB3 infection of CFs leads to the release of ssRNA and the replication intermediate dsRNA into the cytosol. These foreign nucleic acids are recognized by TLR3 in endosomes and the cytoplasmic PRRs retinoic acid–inducible gene I (RIG-I) and melanoma differentiated gene 5 (MDA5). The TLR3-IFN-β pathway plays a central role in the innate immune response to CVB3 infection. Activation of PAR1 by TF-dependent generation of thrombin and MMP13 enhances TLR3-dependent activation of IRF3 and induction of IFN-β but suppresses TLR3-dependent activation of NF-κB and TNF-α expression. In contrast, activation of PAR2, possibly by FXa and/or tryptase, inhibits TLR3-dependent induction of IFN-β expression but enhances TLR3-dependent induction of TNF-α.
Paper: Multiple roles of the coagulation protease cascade during virus infection. Silvio Antoniak, et al. Blood. 2014 Apr 24;123(17):2605-2613. PMC3999750, Figure 4
Pathway figure: PAR1 and PAR2 modulate TLR3-dependent expression of IFNB in CFs
